Equation: 2-methoxy-6-(all-trans-hexaprenyl)phenol + 2 reduced [2Fe-2S]-[ferredoxin] + O2 + 2 H(+) = 2-methoxy-6-(all-trans-hexaprenyl)benzene-1,4-diol + 2 oxidized [2Fe-2S]-[ferredoxin] + H2O
Left side:
- 2-methoxy-6-(all-trans-hexaprenyl)phenol [2-hexaprenyl-6-methoxyphenol]: CHEBI:1109; formula C37H56O2, charge 0; SMILES COc1cccc(C/C=C(\C)CC/C=C(\C)CC/C=C(\C)CC/C=C(\C)CC/C=C(\C)CCC=C(C)C)c1O
- O2 [dioxygen]: CHEBI:15379; formula O2, charge 0; SMILES O=O
- 2 x reduced [2Fe-2S]-[ferredoxin]: GENERIC:10001; reactive part [2Fe-2S](1+) (CHEBI:33738)
- 2 x H(+) [hydron]: CHEBI:15378; formula H, charge 1; SMILES [H+]
Right side:
- 2-methoxy-6-(all-trans-hexaprenyl)benzene-1,4-diol [all-trans-6-methoxy-2-hexaprenylhydroquinone]: CHEBI:61472; formula C37H56O3, charge 0; SMILES COc1cc(O)cc(C/C=C(\C)CC/C=C(\C)CC/C=C(\C)CC/C=C(\C)CC/C=C(\C)CCC=C(C)C)c1O
- H2O [water]: CHEBI:15377; formula H2O, charge 0; SMILES O
- 2 x oxidized [2Fe-2S]-[ferredoxin]: GENERIC:10000; reactive part [2Fe-2S](2+) (CHEBI:33737)
Reaction SMILES (left to right): COC1=CC=CC(C/C=C(\C)CC/C=C(\C)CC/C=C(\C)CC/C=C(\C)CC/C=C(\C)CCC=C(C)C)=C1O.S1[Fe]S[Fe+]1.S1[Fe]S[Fe+]1.O=O.[H+].[H+]>>COC1=C(O)C(C/C=C(\C)CC/C=C(\C)CC/C=C(\C)CC/C=C(\C)CC/C=C(\C)CCC=C(C)C)=CC(O)=C1.S1[Fe+]S[Fe+]1.S1[Fe+]S[Fe+]1.[H]O[H]
Status: approved, chemically balanced.
Specific form of: a 2-methoxy-6-(all-trans-polyprenyl)phenol + 2 reduced [2Fe-2S]-[ferredoxin] + O2 + 2 H(+) = a 2-methoxy-6-(all-trans-polyprenyl)benzene-1,4-diol + 2 oxidized [2Fe-2S]-[ferredoxin] + H2O (RHEA:81183)

Enzymes curated in Swiss-Prot (1 proteins, 1 organisms):
- Saccharomyces cerevisiae (strain ATCC 204508 / S288c) (Baker's yeast): COQ6 (P53318; by sequence model)

Literature: PMID:38425362

Enzyme classification: EC 1.14.15.46, 2-methoxy-6-polyprenylphenol 4-hydroxylase
Gene Ontology function: GO:0120538 2-methoxy-6-polyprenolphenol 4-hydroxylase activity
Cross-references: MetaCyc RXN3O-12
Rhea entry RHEA:81279.
